Reaction: 3-hydroxy-(6Z,9Z)-dodecadienoyl-CoA (MNXM1091774) + NAD(+) (MNXM8) = 3-oxo-(6Z,9Z)-dodecadienoyl-CoA (MNXM1091861) + NADH (MNXM10)
Not balanced or not checked.
Compounds:
- 3-hydroxy-(6Z,9Z)-dodecadienoyl-CoA (MNXM1091774; biggM:3hdd69coa)
- NAD(+) (MNXM8; chebi:57540), C21H26N7O14P2, charge -1, SMILES NC(=O)C1=CC=C[N+]([C@@H]2O[C@H](COP(=O)([O-])OP(=O)([O-])OC[C@H]3O[C@@H](N4C=NC5=C4N=CN=C5N)[C@H](O)[C@@H]3O)[C@@H](O)[C@H]2O)=C1
- 3-oxo-(6Z,9Z)-dodecadienoyl-CoA (MNXM1091861; biggM:3od69coa)
- NADH (MNXM10; chebi:57945), C21H27N7O14P2, charge -2, SMILES NC(=O)C1=CN([C@@H]2O[C@H](COP(=O)([O-])OP(=O)([O-])OC[C@H]3O[C@@H](N4C=NC5=C4N=CN=C5N)[C@H](O)[C@@H]3O)[C@@H](O)[C@H]2O)C=CC1

The same reaction in each source database:
- BiGG: H+ + Nicotinamide adenine dinucleotide - reduced + 3-oxo-(6Z,9Z)-dodecadienoyl-CoA = Nicotinamide adenine dinucleotide + 3-hydroxy-(6Z,9Z)-dodecadienoyl-CoA

Names: 3-hydroxacyl-CoA dehydrogenase (12:2 3-hydroxy-(6Z,9Z))

Source identifiers: BiGG HADH122_3H6Z9Z_m, BiGG HADH122_3H6Z9Z_x
MetaNetX MNXR158037
